Automatic matches of the figure's words to Homo sapiens gene names (unchecked): TBCE, DSP, PYCR1, ALDH4A1

Caption: Summary diagram showing the core pathway of Pro metabolism in relation to lipid, cuticle, and redox-related genes found to affect Pro accumulation. Multiple genes and pharmacological treatments disrupting lipid metabolism or NADPH oxidase activity were found to affect Pro accumulation and PDH1pro:LUC2 expression. This included CYP86A2 and LACS2 identified in the PDH1pro:LUC2 forward genetic screen; CYP86A4, CED1, MYB16, and MYB106 identified by reverse genetics; CAC3 and KCS genes identified by p5cs1-4 RNA sequencing; as well as strong effects of the NADPH oxidase inhibitor . The reactions catalyzed by these proteins are spread across several compartments, including endoplasmic reticulum (ER), chloroplast, and plasma membrane (PM). The commonality among these pathways and Pro metabolism itself is an effect on redox status by the consumption of NADPH and the regeneration of NADP+, either directly, as for P5CS1, P5CR, LACS2, CYP86A2, and NADPH oxidases, or indirectly by modifying the flux through lipid synthesis, as for CAC3, KCS, CED1, MYB16, and MYB106. This commonality, along with data obtained with scavengers and treatment, indicates that redox status is a key factor linking these pathways together. Consistent with this, RNA sequencing data showed that p5cs1-4 had substantial alterations in gene expression-related chloroplast and mitochondrial redox metabolism, further indicating the relationship of Pro to redox status. The similar effects of p5cs1-4 on gene expression at both high and low ψw indicated the importance of Pro metabolism, and likely a high rate of flux through the Pro cycle of synthesis and catabolism, even in unstressed plants where Pro level is low. P5CS1 is drawn in its own box to indicate that its subcellular localization is unclear. How changes in redox state are communicated between these subcellular compartments is unknown.
Paper: Proline Coordination with Fatty Acid Synthesis and Redox Metabolism of Chloroplast and Mitochondria. Suhas Shinde, et al. Plant Physiol. 2016 Oct;172(2):1074-1088. PMC5047111, F8
Pathway figure: Summary diagram showing the core pathway of Pro metabolism in relation to lipid, cuticle, and redox-related genes found to affect Pro accumulation
